Organism: Homo sapiens
Source: DisGeNet, disease

Members (5):
CYBB, FGF2, GPR17, PLAT, SIRT1

Category: Brain Infarction, Posterior Circulation